A drug

[Properties]
* Formula: (C7H7O2. SO3K)2. H2O
* Exact mass: 501.9408
* Mol weight: 502.60

[Efficacy]
* Expectorant

Name of this drug: Potassium guaiacolsulfonate (USP)
KEGG drug D05580
Also called: Potassium guaiacolsulfonate hydrate

[Classification]
* Anatomical Therapeutic Chemical (ATC) classification > R RESPIRATORY SYSTEM > R05 COUGH AND COLD PREPARATIONS > R05C EXPECTORANTS, EXCL. COMBINATIONS WITH COUGH SUPPRESSANTS > R05CA Expectorants > R05CA09 Guaiacolsulfonate
* Risk category of Japanese OTC drugs > Second-class OTC drugs > Inorganic and organic chemicals > Potassium guaiacolsulfonate

[Comment]
* ATC code: R05CA09
* Chemical structure group: DG01068

[Cross-references]
* CAS: 78247-49-1
* PubChem: 47207244
